Organism: Shigella sonnei (strain Ss046)

Member: Galactokinase, gene galK (SSON_0709), UniProt Q3Z453, EC 2.7.1.6
  alpha-D-galactose + ATP = alpha-D-galactose 1-phosphate + ADP + H(+) [RHEA:13553]
  Location: Cytoplasm
  Evidence for the pathway: by sequence model

Pathway: galactose metabolism (carbohydrate metabolism) in Shigella sonnei (strain Ss046).
